Pathway figure: Proposed signaling pathway that regulates the in AngII-dependent TRPC6 expression in podocytes
Paper: Angiotensin II Contributes to Podocyte Injury by Increasing TRPC6 Expression via an NFAT-Mediated Positive Feedback Signaling Pathway. Tom Nijenhuis, et al. Am J Pathol. 2011 Oct;179(4):1719-1732. PMC3181349, Figure 8
Possible Homo sapiens genes, matched automatically to the figure's text: NFAT5, NFATC4, NFATC3, PPP3CA, NFATC2, NFATC1, PPP3R1, PPP3R2, PPP3CB, PPP3CC, TRPC6

Caption: Proposed signaling pathway that regulates the in AngII-dependent TRPC6 expression in podocytes. Results from our study together with previously published data suggest the existence of the following signaling pathways in podocytes mediating AngII-induced TRPC6 expression and podocyte injury. AT1R stimulation by AngII results in Ca2+ influx at least in part mediated by TRPC6. Ca2+-dependent calcineurin activation leads to activation and nuclear translocation of NFAT, which enhances transcription of NFAT-responsive genes such as TRPC6. A consequent increase in TRPC6 protein expression at the cell membrane could result in a positive feedback regulatory circuit, because Ca2+ influx through TRPC6 itself appears to be involved in the signaling pathway leading to increased TRPC6 expression. Our studies show that NFAT activation per se is sufficient to induce TRPC6 transcription and proteinuria. Hypothetically, the proposed feedback mechanism could also result in a persistent calcineurin activation, which was previously demonstrated to lead to the dephosphorylation and degradation of the actin-binding protein synaptopodin (dashed box). The latter was shown to result in cytoskeletal rearrangement and, eventually, proteinuria. Possibly, the latter pathway is involved in the generation of podocyte injury subsequent to AngII-induced TRPC6 expression.
